desoxyhemigossypol (cpd25717) in ModelSEED biochemistry

formula C15H16O3, charge 0, mass 244.0; SMILES Cc1cc2c3c(c(O)c(O)c(C(C)C)c3c1)CO2; InChIKey UACUHHDLYFQIDS-UHFFFAOYSA-N

MetaCyc CPD-9524

Formed in:
- 8-hydroxy-(+)-delta-cadinene => desoxyhemigossypol (rxn25324)
Consumed in:
- H2O + O2 + desoxyhemigossypol <=> H2O2 + Hemigossypol (rxn25325)
- S-Adenosyl-L-methionine + desoxyhemigossypol <=> S-Adenosyl-homocysteine + H+ + desoxyhemigossypol-6-methyl ether (rxn25327, EC 2.1.1.-)